Curated chemical-gene interactions, Comparative Toxicogenomics Database (part 1 of 3)
Organism: Rattus norvegicus

The compound affects the expression of mRNA:
- 4930474N05Rikl1, A2m, A2ml1, Aamdc, Abcb1b, Abcc1, Abcc3, Abcc4, Abcd2, Abcd3, Abcg3l1, Abcg3l3, Abcg3l4, Abcg5, Abcg8, Abhd2, Acad8, Acer2, Acot1, Acot5, Acot8, Acot9, Acp3, Acsl3, Acsm3, Acta2, Acyp1, Adamtsl4, Adat2, Adcy10, Adgrb1, Adgrv1, Adissp, Adora1, Aebp1, Afg2a, Agtr1a, Ahi1, Ahnak, Ahr, Akap5, Akip1, Akirin1, Akr1b15, Akr1c19, Akr1c8, Akr7a3, Alas2, Aldh1a1, Aldh3a1, Alox15, Alpk1, Amdhd1, Amdhd2, Amfr, Anapc10, Ankrd22, Ankrd29, Ankrd37, Ankrd42, Ankrd65, Anp32e, Anxa5, Anxa7, Aox3, Aox4, Apbb1, Apeg3, Apip, App, Aqp1, Arhgap18, Arhgef9, Arl4a, Arl6, Armcx1, Armcx3, Arpp21, Arv1, Asap2, Asb5, Asns, Aspg, Astl, Atad2, Atf3, Atp2b2, Atp5if1, Atp5mc3, Atp6ap1l, Atp6v1c2, Atpaf1, Atrnl1, Avpr1a, B3gnt2, B9d1, Bahd1, Bbof1, Bbs5, Bbs7, Bcl2a1, Bdh2, Bex3, Bhlhe40, Blnk, Bloc1s6, Bmp4, Bmp5, Bms1, Bmyc, Borcs8, Brca2, Bzw2, C16h10orf71, Clmb, C1h11orf24, C5ar1, C7, C8h15orf61, Cabcoco1, Cables1, Calr3, Camk2n1, Ca3, Ca6, Casp4, Catsper2, Cavin3, Cby1, Cc2d2a, Ccdc152, Ccdc178, Ccdc28a, Ccdc43, Ccdc59, Ccdc71l, Ccdc88b, Ccl21, Ccl4, Ccn1, Ccn2, Ccnb1, Ccnd1, Ccnd2, Ccnf, Ccnq, Cct5-ps2, Cd14, Cd207, Cd24 (PMID 21396975)
- Cd300c2l1, Cd38, Cd46, Cd84, Cd9, Cdc25b, Cdh13, Cdh17, Cdkn1a, Cds1, Cdx1, Ceacam4, Ceacam20, Cenpl, Cep83, Cers5, Cert1, Ces2c, Ces2h, Chchd6, Chek1, Chid1, Chmp4bl1, Chmp4c, Chpf, Chrac1, Chrnb1, Chtf8, Cidea, Cimap1b, Cirbp, Clcc1, Cldn1, Clec10a, Clec4g, Clybl, Col14a1, Col1a1, Copg2, Coq10b, Cox6c-ps1, Cox8c, Cpeb2, Cplx2, Cpz, Crlf2, Cryab, Csmd1, Csrp1, Cstf3, Ctps1, Ctse, Cux2, Cxcl17, Cxcl9, Cyp1a1, Cyp1a2, Cyp1b1, Cyp2b12, Cyp2b2, Cyp2c55, Cyp2c6, Cyp2j10, Cyp3a62, Cyp3a9, Cyp4f17, Cyp7b1, Dab1, Dapp1, Dbn1, Dcun1d1, Ddah2, Ddc, Ddx21-ps11, Ddx21-ps9, Degs1l2, Derl3, Dhrs7, Dhrsx, Dhx9, Diablo, Dimt1, Dlg5l17, Dmac2l, Dmbt1, Dmxl2, Dnaaf2, Dnajc18, Dnlz, Dnmt3b, Dpep1, Dppa3l4, Dppa3-ps1, Dqx1, Drg1, Dtx3, Dusp13b, Dusp19, Dusp4, Dusp8, Dut, Dync2i1, Dync2li1, Eef1akmt2, Efna5, Egln3, Egr1, Eif2b2, Eif5a2, Elapor1, Elavl4, Elp6, Emb, Eml5, Emp3, Enc1, Eno3, Enpep, Enpp5, Entpd5, Entrep3, Epcam, Epha1, Epha2, Ephb6, Ephx1, Eral1, Ercc4l1, Ermard, Esrra, Exog, Exosc2, F13b, Faap24, Fabp12, Fabp4, Fads2, Fam186a, Fam3d, Fam89a, Fbxo27, Fbxo30, Fbxo44, Fcnb, Fdps-ps4, Fdxacb1, Fer1l5, Fgd1, Fgf1, Fgf2 (PMID 21396975)
- Fgfr2, Fhit, Fkbp11, Fkbp3, Fn3k, Foxd4, Frg2, Fxc1-ps1, Fxyd2, Fxyd3, Fxyd6, Gadd45b, Galnt16, Gapdhl10, Gapdhl9, Gar1, Garin3, Gcat, Gcnt3, Gfra3, Ggt1, Gimd1, Gins4, Gipc2, Gldc, Glmn, Glrx, Glt1d1, Gnai1, Gnptab, Gnrh1, Gp5, Gpa33, Gpatch4, Gpc3, Gpx2, Grifin, Grin2c, Grk5, Gsn, Gsta4, Gstm2, Gsta5, Gstm3, Gstm4, Gsto2, Gstp1, Gstt1, Gstt3, Gtf2h5, Gtpbp10, Gtpbp8, Gxylt1, H3f3al3, Hacd1, Hal, Hamp, Hao2, Haus1, Hbb-b1, Hdc, Hddc2, Hebp2, Hells, Helz2, Hid1, Hira, Hist1h2ah, hist1h2ail2, Hlcs, Hmg20a, Hmgb1-ps31, Hmgb2, Hmgb4l7, Hmgb4l8, Hmgb4l9, Hmgb4-ps5, Hmgn3, Hoxc13, Hpgds, Hps3, Hpse, Htatip2, Ica1, Idi2, Mnda, Ifi47, Ifna12l, Ift43, Ift74, Iftap, Igfals, Igtp, Ikbke, Il12rb1, Il33, Il36b, Inhbc, Insyn1, Ipo7, Irgm, Itgb1bp2, Itgb3bp, Itgb6, Ka11, Katnal2, Kcnn2, Kcnq2, Kiaa1671, Kif14, Kif1c, Kif20a, Kif3a, Kifc3, Klf6, Klk7, Knop1, Kpna6, Krt14, Krt19, Krt20, Krt78, Krtap10-10l1, Krtap14, KRTAP19-3, KRTAP21-2, Krtap2-4, Krtap2-4l2, Krtap3-2, Krtap5-2, KRTAP5-5, Las1l, Lce1f, Lce1e, Leap2, Lgals1, Lgals2, Liph, Lonrf1, Lpin2, Lpl, Lpo, Lrrc51, Lsm3, Lxn, Ly49si1, Ly9, Ly96, Lyg2, Lynx1, Lyset (PMID 21396975)
- Macrod2, Maged2, Magee1, Magoh, Mall, Map3k5, Map4k4, Mapkapk3, Mapt, Marchf3, Max, Mcam, Mcpt1l2, Mcpt1l3, Mcpt1l4, Mdp1, Me1, Me2, Med19, Med21, Metap1d, Metrnl, Mfap4, Mgme1, Mgst2, Mier1, Mindy2, Mindy4, Misp3, Mmd2, Mmgt2, Mmp12, Mmp14, Mmp27, Mnd1, Mob2, Mob4, Morn2, Mospd1, Mpped1, Mras, Mrm3, Mrps27, Msln, Mta3, Mterf3, Mthfd2, Mtmr7, Mto1, Muc1, Muc19, MUC21, Muc6, Mucl3, Mup4, Mybph, Myh10, Myh14, Myl6, Myo7b, N4bp2l1, Naa38, Nae1, Nap1l6, Ncam2, Ndufaf1, Nek4, Nenf, Neu3, Neurl3, Nfe2l2, Nfkbil1, Niban1, Nifk, Nipal2, Nlrc4, Nmral1, Nol3, Nop58, Nopchap1, Notum, Npm3, Nqo1, Nr1d1, Nr4a1, Nrep, Nrg1, Nt5m, Ntf3, NUDT10, Nudt11, Nudt15, Nupr1, Nxn, Oat, Obp1f, Obp3, Odf2, Ogn, Olr1090, Olr1093, Olr1428, Olr1451, Olr1481, Olr1633, Omd, Or10ak7, Or10ak7b, Or10al4c, Or10h1d, Or13p10, Or13p9, Or1e28, Or1f28, Or1f30, Or1o2, Or2ak5e, Or2ak6, Or2n1h, Or2r3b, Or2t29, Or2t45, Or2t48d, Or2t48e, Or2v2, Or2y13, Or2y1c, Or4f14f, Or4q3, Or4x6, Or51af1, Or51q1, Or51q1e, Or52e15b, Or5ac23b, Or5ae1, Or6c203c, Or6d12, Or6d13, Or7a38, Or8b35, Or8g20, Or9i13, Or9s23, Orc3, Oscp1, Osgep, Osgepl1, Pabpc6, Palm (PMID 21396975)
- Pals1, Pamr1, Pank3, Panx2, Papss2, Paqr7, Paqr9, Park7-ps2, Pbdc1, Pbxip1, Pcsk5, Pdcd5l1, Pde3b, Pdgfa, Pdha2, Pex11g, Pfkfb1, Pfkm, Pfkp, Phgdh, Pibf1, Pigv, Pik3ap1, Pik3r1, Pir, Pkib, Pla2g7, Plaat3, Plbd1, Plgrkt, Plin3, Plk3, Plp2, Plppr1, Plscr1, Plxdc2, Pmm1, Pmp22, Pms1, Pmvk, Pnoc, Polg, Polr1f, Pop4, Pop5, Pparg, Ppargc1a, Ppic, Ppp1r1b, Pramef8l3, Pramel38, Prkn, Prlr, Prodh2, Oprpn, Prp25l1, Prp2l1, Prrg4, Prss32, Prtfdc1, Psat1, Psmc3ip, Psmg3, Pspc1, Psx1, Ptar1, Ptp4a3, Ptprs, Ptprt, Pttg1, Pvr, Pyroxd1, Qrich1, Rab13, Rad1, Rad50, Ralgdsl5, Ramp2, Ramp3, Rassf1, Rbbp4, Rbbp4l1, Rbm12, Rbm43, Rbms2, Reep5, Reep6, Reg4, Rell1, Renbp, Retreg3, Rex1bd, Rfc4, RGD1306474, RGD1309362, RGD1559545, RGD1559600, Rgl4, Rgs16, Rgs2, Rgs5, Rhbdd2, Rhbdf2, Rhbg, Rhob, Riok2, Rlim, Rnase2, Rnf138, Rnf146, Rnf41, Rngtt, Ror2, Rpl17, Rpl22l1, Rpl22l2, Rpl29-ps23, Rpl29-ps3, Rpl30-ps7, Rpl31l7, Rpl31-ps10, Rplp0l1, Rpp30, Rpp38, Rps17-ps8, Rps18l2, Rps24-ps17, Rps25l2, Rps26l1, Rps26-ps12, Rps7, Rsph3, RT1-Cl, Rt1-ec2, RT1-M3-1, RT1-S2, S100a11, S100a11l1, S100a13, S100a4, S100a6, S100pbp, Samd4a, Sbspon, Scml4, Scn4b, Scnn1a, Scoc, Scpep1, Scrn1 (PMID 21396975)
- Sctr, Sdr16c6, Senp17, Septin4, Serpinb1a, Sesn2, Sesn3, Sez6, Sfxn1, Sh3bgrl3, Sik1, Sla2, Slc13a3, Slc15a3, Slc16a1, Slc16a2, Slc1a2, Slc1a4, Slc20a1, Slc22a25, Slc25a25, Slc25a29, Slc25a35, Slc25a47, Slc28a2, Slc34a2, Slc35b3, Slc35g1, Slc39a11, Slc39a4, Slc44a4, Slc45a3, Slc51b, Slc5a9, Slc66a1, Slc6a6, Sln, Slx4ip, Smim1, Smok, Smok2a, Smok2al1, Smokwl2, Smokxl2, Smyd5, Snrnp27, Snrpc, Snrpn, Snw1, Snx10, Sort1, Sox9, Sparcl1, Spata24, Spata7, Spetex2a, Spetex2b, Spetex2c, Spetex2d, Spetex2e, Spetex2f, Spetex2g, Spetex2h, Spink1, Spmip11, Spp1, Sprr1a, Srcap, Srd5a1, Srebf1, Srfbp1, Sry, Ssc5d, St14, St6galnac2, Stac3, Stard3nl, Stmn1, Stx6, Stx7, Sugct, Sult1e1, Sult2b1, Supt3h, Susd1, Svs3a, Sycp3, Syngr1, Syt3, Tada3lb, Tafa1, Tango2, Tars1, Tbc1d30, Tbc1d31, Tbc1d8, Tc2n, Tceal9, Tcp10b, Tdpoz2l1, Tekt3, Tenm2, Tes, Tex13b, Tex9, Tfpi, Them6, Thop1, Timm21, Timm50, Timm9, Tlr3, Tma16, Tmbim7, Tmcc1, Tmem102, Tmem130, Tmem150c, Tmem163, Tmem171, Tmem184c, Tmem220, Tmem231, Tmem67, Tmem97, Tmsb10, Tnfaip8, Tnfrsf12a, Tnfrsf19, Tnnc1, Tns3, Togaram1, Tomm5, Tor3a, Tpm1, Traf3ip2, Trappc2, Trib3, Trim37, Trmo, Trmt6, Trpm4, Tsen2, Tspan8, Tsx, Ttc23, Ttc39a, Ttc39b, Tube1, Tusc3 (PMID 21396975)
- Ubd, Ube2i-ps1, Ufm1, Ugt1a2, Ugt1a3, UGT1A6, Ugt1a7c, Ugt2b, Ugt2b1, Ugt2b34l1, Unc13d, Unc5b, Upp2, Ush1c, Ush1g, Usp11, Slc22a28, Vcpkmt, Vkorc1l1, Vnn1, Vom2r1, Vom2r2, Vom2r6, Vom2r63, Vom2r65, Vpreb1b, Vps37a, Vrk2, Vwde, Vwf, Wdr35, Wdr73, Wnt3a, Wnt4, Wwox, Xlr3a, Xpa, Xpr1, Zan, Zbtb21, Zbtb40, Zbtb41, Zbtb8os, Zc3h15l1, Zdhhc2, Zeb2, Zfand2a, Zfhx4, Zfp24, Zfp362, Zfp386, Zfp52, Zfp639, Zfp788, Zftraf1, Zfyve9, Zmynd12, Zswim6, Zwint (PMID 21396975)

The compound results in increased expression of mRNA:
- Cyp1a1, Gsta2, Gsta3, Gsta5 (PMID 11446830)
- Cyp3a23-3a1, Gstm3, Jun (PMID 24418717)
- Abcc1, Abcc2 (PMID 11752103)
- Gpx2, Nqo1 (PMID 21203749)
- Cyp1b1 (PMID 12147290)
- Grin2c (PMID 23824016)
- Gstt1 (PMID 10413528)

The compound results in increased activity of protein:
- Casp3, Casp7, Casp9, Cyp2b1, Cyp2b2 (PMID 17297389)
- Akr7a3, Gsta5 (PMID 9328168)
- Cyp1a1, Nqo1 (PMID 11446830)
- Cyp1a2 (PMID 12147290)

The compound results in increased expression of protein:
- Cyp1a1, Cyp1a2, Cyp2b1, Cyp2b2 (PMID 8384853)
- Gsta4, Gstm3, Gstp1 (PMID 9794803)
- Gsta3, Gsta5 (PMID 11446830)
- Gstt1 (PMID 10413528)

The compound results in increased expression of:
- AKR7A5, Cyp2b1, Cyp2b2, Gsta5, Nqo1 (PMID 9806166)
- Cyp1a1, Cyp1a2 (PMID 22328411)

The compound affects the expression of protein:
- Cdkn1a (PMID 21396975)

The compound results in increased activity of:
- Cyp1a2 (PMID 12147290)

Interactions in context:
- Acetylcysteine inhibits the reaction [[the compound co-treated with Diethylnitrosamine] results in increased expression of A1BG mRNA] (PMID 22129741)
- [the compound co-treated with Diethylnitrosamine co-treated with Acetylcysteine] results in decreased expression of A1BG mRNA (PMID 22129741)
- [the compound co-treated with Diethylnitrosamine] results in increased expression of A1BG mRNA (PMID 22129741)
- [the compound co-treated with Diethylnitrosamine] results in increased expression of ABCB1A mRNA (PMID 22129741)
- [the compound co-treated with Diethylnitrosamine] results in increased expression of ABCB1B mRNA (PMID 22129741)
- [the compound co-treated with Diethylnitrosamine] results in increased expression of ABCC3 mRNA (PMID 22129741)
- [the compound co-treated with Diethylnitrosamine] results in increased expression of ABCC4 mRNA (PMID 22129741)
- [the compound co-treated with Diethylnitrosamine] results in increased expression of ABCD2 mRNA (PMID 22129741)
- Acetylcysteine inhibits the reaction [[the compound co-treated with Diethylnitrosamine] results in increased expression of ABCG4 mRNA] (PMID 22129741)
- [the compound co-treated with Diethylnitrosamine co-treated with Acetylcysteine] results in decreased expression of ABCG4 mRNA (PMID 22129741)
- [the compound co-treated with Diethylnitrosamine] results in increased expression of ABCG4 mRNA (PMID 22129741)
- [the compound co-treated with Diethylnitrosamine] results in increased expression of ABCG5 mRNA (PMID 22129741)
- [the compound co-treated with Diethylnitrosamine] results in increased expression of ABCG8 mRNA (PMID 22129741)
- [the compound co-treated with Diethylnitrosamine] results in increased expression of ABHD8 mRNA (PMID 22129741)
- [the compound co-treated with Diethylnitrosamine] results in increased expression of ABI2 mRNA (PMID 22129741)
- [the compound co-treated with Diethylnitrosamine] results in increased expression of ACER3 mRNA (PMID 22129741)
- [the compound co-treated with Diethylnitrosamine] results in increased expression of ACOT2 mRNA (PMID 22129741)
- [the compound co-treated with Diethylnitrosamine] results in increased expression of ACOT3 mRNA (PMID 22129741)
- [the compound co-treated with Diethylnitrosamine] results in increased expression of ACOT4 mRNA (PMID 22129741)
- [the compound co-treated with Diethylnitrosamine co-treated with Acetylcysteine] results in decreased expression of ACOT5 mRNA (PMID 22129741)
- [the compound co-treated with Diethylnitrosamine co-treated with Acetylcysteine] results in decreased expression of ACP3 mRNA (PMID 22129741)
- [the compound co-treated with Diethylnitrosamine] results in increased expression of ACSM2 mRNA (PMID 22129741)
- Acetylcysteine inhibits the reaction [[the compound co-treated with Diethylnitrosamine] results in increased expression of ACSM5 mRNA] (PMID 22129741)
- [the compound co-treated with Diethylnitrosamine co-treated with Acetylcysteine] results in decreased expression of ACSM5 mRNA (PMID 22129741)
- [the compound co-treated with Diethylnitrosamine] results in increased expression of ACSM5 mRNA (PMID 22129741)
- [the compound co-treated with Diethylnitrosamine co-treated with Acetylcysteine] results in decreased expression of ACSS1 mRNA (PMID 22129741)
- [the compound co-treated with Diethylnitrosamine] results in increased expression of ADAMTS2 mRNA (PMID 22129741)
- [the compound co-treated with Diethylnitrosamine co-treated with Acetylcysteine] results in decreased expression of ADGRB2 mRNA (PMID 22129741)
- [the compound co-treated with Diethylnitrosamine co-treated with Acetylcysteine] results in decreased expression of ADGRB3 mRNA (PMID 22129741)
- [the compound co-treated with Diethylnitrosamine] results in increased expression of ADGRG2 mRNA (PMID 22129741)
- [the compound co-treated with Diethylnitrosamine] results in increased expression of ADGRG6 mRNA (PMID 22129741)
- AHR protein promotes the reaction [the compound results in increased expression of CYP1A1 mRNA] (PMID 11752103)
- the compound binds to and results in increased activity of AHR protein (PMID 8384853)
- [the compound co-treated with Diethylnitrosamine] results in increased expression of AHR mRNA (PMID 22129741)
- the compound inhibits the reaction [Tetrachlorodibenzodioxin binds to AHR protein] (PMID 8384853)
- [the compound co-treated with Diethylnitrosamine] results in increased expression of AKR1B8 mRNA (PMID 22129741)
- [the compound co-treated with Diethylnitrosamine] results in increased expression of AKR7A3 mRNA (PMID 22129741)
- [the compound co-treated with Diethylnitrosamine] results in increased expression of ALDH1A1 mRNA (PMID 22129741)
- [the compound co-treated with Diethylnitrosamine] results in increased expression of ALDH1A7 mRNA (PMID 22129741)
- [the compound co-treated with Diethylnitrosamine] results in increased expression of ALDH3A1 mRNA (PMID 22129741)
- the compound affects the reaction [Thioacetamide results in increased expression of ALPL protein] (PMID 37150287)
- [the compound co-treated with Diethylnitrosamine co-treated with Acetylcysteine] results in decreased expression of ANGPTL4 mRNA (PMID 22129741)
- [the compound co-treated with Diethylnitrosamine co-treated with Acetylcysteine] results in decreased expression of ANKRD29 mRNA (PMID 22129741)
- [the compound co-treated with Diethylnitrosamine] results in increased expression of APEG3 mRNA (PMID 22129741)
- [the compound co-treated with Diethylnitrosamine co-treated with Acetylcysteine] results in decreased expression of APH1B mRNA (PMID 22129741)
- the compound inhibits the reaction [bisphenol A results in increased expression of AR protein] (PMID 24257414)
- [the compound co-treated with Diethylnitrosamine co-treated with Acetylcysteine] results in decreased expression of ARL13A mRNA (PMID 22129741)
- [the compound co-treated with Diethylnitrosamine] results in increased expression of ARMCX1 mRNA (PMID 22129741)
- [the compound co-treated with Diethylnitrosamine co-treated with Acetylcysteine] results in decreased expression of ARRDC3 mRNA (PMID 22129741)
- [the compound co-treated with Diethylnitrosamine] results in increased expression of ASB10 mRNA (PMID 22129741)
- [the compound co-treated with Diethylnitrosamine] results in increased expression of ASB5 mRNA (PMID 22129741)
- [the compound co-treated with Diethylnitrosamine co-treated with Acetylcysteine] results in decreased expression of ASNS mRNA (PMID 22129741)
- [the compound co-treated with Diethylnitrosamine co-treated with Acetylcysteine] results in decreased expression of ASTL mRNA (PMID 22129741)
- [the compound co-treated with Diethylnitrosamine co-treated with Acetylcysteine] results in decreased expression of ATP6V0D2 mRNA (PMID 22129741)
- [the compound co-treated with Diethylnitrosamine] results in increased expression of ATP8B2 mRNA (PMID 22129741)
- [the compound co-treated with Diethylnitrosamine] results in increased expression of ATRNL1 mRNA (PMID 22129741)
- [the compound co-treated with Diethylnitrosamine] results in increased expression of AURKB mRNA (PMID 22129741)
- [the compound co-treated with Diethylnitrosamine co-treated with Acetylcysteine] results in decreased expression of B3GALT5 mRNA (PMID 22129741)
- [the compound co-treated with Diethylnitrosamine co-treated with Acetylcysteine] results in decreased expression of B3GNT9 mRNA (PMID 22129741)
- [the compound co-treated with Diethylnitrosamine] results in increased expression of B3GNT9 mRNA (PMID 22129741)
- [the compound co-treated with Diethylnitrosamine co-treated with Acetylcysteine] results in decreased expression of BARX2 mRNA (PMID 22129741)
- [the compound co-treated with Diethylnitrosamine] results in increased expression of BBS7 mRNA (PMID 22129741)
- [the compound co-treated with Diethylnitrosamine co-treated with Acetylcysteine] results in decreased expression of BCAS1 mRNA (PMID 22129741)
- [the compound co-treated with Diethylnitrosamine co-treated with Acetylcysteine] results in decreased expression of BCL6 mRNA (PMID 22129741)
- [the compound co-treated with Diethylnitrosamine co-treated with Acetylcysteine] results in decreased expression of BMAL1 mRNA (PMID 22129741)
- [the compound co-treated with Diethylnitrosamine] results in increased expression of BMP2K mRNA (PMID 22129741)
- [the compound co-treated with Diethylnitrosamine co-treated with Acetylcysteine] results in decreased expression of BMP5 mRNA (PMID 22129741)
- [the compound co-treated with Diethylnitrosamine] results in increased expression of BTF3L4 mRNA (PMID 22129741)
- [the compound co-treated with Diethylnitrosamine] results in increased expression of BTN1A1 mRNA (PMID 22129741)
- [the compound co-treated with Diethylnitrosamine co-treated with Acetylcysteine] results in decreased expression of CACNA1G mRNA (PMID 22129741)
- the compound inhibits the reaction [Thioacetamide results in increased expression of CASP3 protein] (PMID 37150287)
- the compound inhibits the reaction [Thioacetamide results in increased expression of CASP9 protein] (PMID 37150287)
- the compound inhibits the reaction [Thioacetamide results in decreased expression of CAT protein] (PMID 37150287)
- [the compound co-treated with Diethylnitrosamine] results in increased expression of CCDC121 mRNA (PMID 22129741)
- [the compound co-treated with Diethylnitrosamine] results in increased expression of CCDC158 mRNA (PMID 22129741)
- [the compound co-treated with Diethylnitrosamine co-treated with Acetylcysteine] results in decreased expression of CCL11 mRNA (PMID 22129741)
- [the compound co-treated with Diethylnitrosamine] results in increased expression of CCNA2 mRNA (PMID 22129741)
- [the compound co-treated with Diethylnitrosamine] results in increased expression of CCNB1 mRNA (PMID 22129741)
- [the compound co-treated with Diethylnitrosamine co-treated with Acetylcysteine] results in decreased expression of CCNE2 mRNA (PMID 22129741)
- [the compound co-treated with Diethylnitrosamine] results in increased expression of CDCA8 mRNA (PMID 22129741)
- [Hemin co-treated with the compound co-treated with 1,2-Dimethylhydrazine] affects the expression of CDH1 mRNA (PMID 29269057)
- [the compound co-treated with Diethylnitrosamine co-treated with Acetylcysteine] results in decreased expression of CDH11 mRNA (PMID 22129741)
- [the compound co-treated with Diethylnitrosamine] results in increased expression of CDK6 mRNA (PMID 22129741)
- [the compound co-treated with Diethylnitrosamine] results in increased expression of CDKL3 mRNA (PMID 22129741)
- [the compound co-treated with Diethylnitrosamine co-treated with Acetylcysteine] results in decreased expression of CDKN1A mRNA (PMID 22129741)
- [the compound co-treated with Diethylnitrosamine] results in increased expression of CEACAM10 mRNA (PMID 22129741)
- [the compound co-treated with Diethylnitrosamine] results in increased expression of CEACAM20 mRNA (PMID 22129741)
- [the compound co-treated with Diethylnitrosamine] results in increased expression of CENPF mRNA (PMID 22129741)
- [the compound co-treated with Diethylnitrosamine] results in increased expression of CENPK mRNA (PMID 22129741)
- [the compound co-treated with Diethylnitrosamine] results in increased expression of CEP76 mRNA (PMID 22129741)
- [the compound co-treated with Diethylnitrosamine] results in increased expression of CES2C mRNA (PMID 22129741)
- [the compound co-treated with Diethylnitrosamine] results in increased expression of CHCHD6 mRNA (PMID 22129741)
- [the compound co-treated with Diethylnitrosamine] results in increased expression of CHEK1 mRNA (PMID 22129741)
- [the compound co-treated with Diethylnitrosamine] results in increased expression of CHEK2 mRNA (PMID 22129741)
- [the compound co-treated with Diethylnitrosamine co-treated with Acetylcysteine] results in decreased expression of CHKA mRNA (PMID 22129741)
- [the compound co-treated with Diethylnitrosamine co-treated with Acetylcysteine] results in decreased expression of CHRM2 mRNA (PMID 22129741)
- [the compound co-treated with Diethylnitrosamine] results in increased expression of CHST14 mRNA (PMID 22129741)
- [the compound co-treated with Diethylnitrosamine] results in increased expression of CIDEA mRNA (PMID 22129741)
- [the compound co-treated with Diethylnitrosamine] results in increased expression of CIMAP1A mRNA (PMID 22129741)
- [the compound co-treated with Diethylnitrosamine co-treated with Acetylcysteine] results in decreased expression of CISH mRNA (PMID 22129741)
- [the compound co-treated with Diethylnitrosamine] results in increased expression of CKAP4 mRNA (PMID 22129741)
- [the compound co-treated with Diethylnitrosamine co-treated with Acetylcysteine] results in decreased expression of CLDN1 mRNA (PMID 22129741)
- the compound promotes the reaction [bisphenol A results in increased expression of CLDN18 mRNA] (PMID 27178563)
- the compound promotes the reaction [bisphenol A results in decreased expression of CLEC2G mRNA] (PMID 27178563)
- [the compound co-treated with Diethylnitrosamine co-treated with Acetylcysteine] results in decreased expression of CLEC9A mRNA (PMID 22129741)
- [the compound co-treated with Diethylnitrosamine co-treated with Acetylcysteine] results in decreased expression of CMA1 mRNA (PMID 22129741)
- Acetylcysteine inhibits the reaction [[the compound co-treated with Diethylnitrosamine] results in increased expression of COLQ mRNA] (PMID 22129741)
- [the compound co-treated with Diethylnitrosamine co-treated with Acetylcysteine] results in decreased expression of COLQ mRNA (PMID 22129741)
- [the compound co-treated with Diethylnitrosamine] results in increased expression of COLQ mRNA (PMID 22129741)
- [the compound co-treated with Diethylnitrosamine] results in increased expression of CORO6 mRNA (PMID 22129741)
- [the compound co-treated with Diethylnitrosamine co-treated with Acetylcysteine] results in decreased expression of CPLX1 mRNA (PMID 22129741)
- [the compound co-treated with Diethylnitrosamine co-treated with Acetylcysteine] results in decreased expression of CPT1B mRNA (PMID 22129741)
- [the compound co-treated with Diethylnitrosamine co-treated with Acetylcysteine] results in decreased expression of CRAT mRNA (PMID 22129741)
- [the compound co-treated with Diethylnitrosamine] results in increased expression of CRAT mRNA (PMID 22129741)
- Acetylcysteine inhibits the reaction [[the compound co-treated with Diethylnitrosamine] results in increased expression of CRYGA mRNA] (PMID 22129741)
- [the compound co-treated with Diethylnitrosamine co-treated with Acetylcysteine] results in decreased expression of CRYGA mRNA (PMID 22129741)
- [the compound co-treated with Diethylnitrosamine] results in increased expression of CRYGA mRNA (PMID 22129741)
- [the compound co-treated with Diethylnitrosamine] results in increased expression of CRYL1 mRNA (PMID 22129741)
- [the compound co-treated with Diethylnitrosamine] results in increased expression of CSMD1 mRNA (PMID 22129741)
- [the compound co-treated with Diethylnitrosamine co-treated with Acetylcysteine] results in decreased expression of CTRC mRNA (PMID 22129741)
- Acetylcysteine inhibits the reaction [[the compound co-treated with Diethylnitrosamine] results in increased expression of CUX2 mRNA] (PMID 22129741)
- [the compound co-treated with Diethylnitrosamine co-treated with Acetylcysteine] results in decreased expression of CUX2 mRNA (PMID 22129741)
- [the compound co-treated with Diethylnitrosamine] results in increased expression of CUX2 mRNA (PMID 22129741)
- the compound inhibits the reaction [Thioacetamide results in increased expression of CYCS protein] (PMID 37150287)
- [the compound co-treated with Diethylnitrosamine] results in increased expression of CYFIP2 mRNA (PMID 22129741)
- [the compound co-treated with 1-cyano-2-hydroxy-3-butene] results in increased expression of CYP1A1 mRNA (PMID 11446830)
- [the compound co-treated with Diethylnitrosamine co-treated with Acetylcysteine] results in increased expression of CYP1A1 mRNA (PMID 22129741)
- [the compound co-treated with Diethylnitrosamine] results in increased expression of CYP1A1 mRNA (PMID 22129741)
- [the compound co-treated with Phenobarbital] results in increased expression of CYP1A1 mRNA (PMID 24418717)
- the compound inhibits the reaction [Tetrachlorodibenzodioxin results in increased expression of CYP1A1 protein] (PMID 11339718)
- Acetylcysteine inhibits the reaction [[the compound co-treated with Diethylnitrosamine] results in increased expression of CYP1A2 mRNA] (PMID 22129741)
- [the compound co-treated with Diethylnitrosamine] results in increased expression of CYP1A2 mRNA (PMID 22129741)
- Acetylcysteine inhibits the reaction [[the compound co-treated with Diethylnitrosamine] results in increased expression of CYP1B1 mRNA] (PMID 22129741)
- [the compound co-treated with Diethylnitrosamine] results in increased expression of CYP1B1 mRNA (PMID 22129741)
- [the compound co-treated with Diethylnitrosamine co-treated with Acetylcysteine] results in decreased expression of CYP26C1 mRNA (PMID 22129741)
- [the compound co-treated with Diethylnitrosamine] results in increased expression of CYP2B12 mRNA (PMID 22129741)
- [the compound co-treated with Diethylnitrosamine] results in increased expression of CYP2B2 mRNA (PMID 22129741)
- [the compound co-treated with Diethylnitrosamine] results in increased expression of CYP2C6 mRNA (PMID 22129741)
- the compound inhibits the reaction [Thioacetamide results in increased activity of CYP2E1 protein] (PMID 37150287)
- [the compound co-treated with Phenobarbital] results in increased expression of CYP3A23-3A1 mRNA (PMID 24418717)
- [the compound co-treated with Diethylnitrosamine] results in increased expression of CYP3A62 mRNA (PMID 22129741)
- [the compound co-treated with Diethylnitrosamine co-treated with Acetylcysteine] results in decreased expression of CYP4A1 mRNA (PMID 22129741)
- [the compound co-treated with Diethylnitrosamine] results in increased expression of CYP4A8 mRNA (PMID 22129741)
- [the compound co-treated with Diethylnitrosamine] results in increased expression of CYP4F17 mRNA (PMID 22129741)
- [the compound co-treated with Diethylnitrosamine] results in increased expression of DACT2 mRNA (PMID 22129741)
- [the compound co-treated with Diethylnitrosamine co-treated with Acetylcysteine] results in decreased expression of DDHD1 mRNA (PMID 22129741)
- [the compound co-treated with Diethylnitrosamine co-treated with Acetylcysteine] results in decreased expression of DEFB12 mRNA (PMID 22129741)
- [the compound co-treated with Diethylnitrosamine co-treated with Acetylcysteine] results in decreased expression of DEFB18 mRNA (PMID 22129741)
- Acetylcysteine inhibits the reaction [[the compound co-treated with Diethylnitrosamine] results in increased expression of DEFB49 mRNA] (PMID 22129741)
- [the compound co-treated with Diethylnitrosamine co-treated with Acetylcysteine] results in decreased expression of DEFB49 mRNA (PMID 22129741)
- [the compound co-treated with Diethylnitrosamine] results in increased expression of DEFB49 mRNA (PMID 22129741)
- [the compound co-treated with Diethylnitrosamine] results in increased expression of DERL3 mRNA (PMID 22129741)
- [the compound co-treated with Diethylnitrosamine co-treated with Acetylcysteine] results in decreased expression of DHH mRNA (PMID 22129741)
- [the compound co-treated with Diethylnitrosamine] results in increased expression of DIAPH3 mRNA (PMID 22129741)
- [the compound co-treated with Diethylnitrosamine co-treated with Acetylcysteine] results in decreased expression of DMRT1 mRNA (PMID 22129741)
- Acetylcysteine inhibits the reaction [[the compound co-treated with Diethylnitrosamine] results in increased expression of DNAH3 mRNA] (PMID 22129741)
- [the compound co-treated with Diethylnitrosamine] results in increased expression of DNAH3 mRNA (PMID 22129741)
- [the compound co-treated with Diethylnitrosamine co-treated with Acetylcysteine] results in decreased expression of DNAI1 mRNA (PMID 22129741)
- [the compound co-treated with Diethylnitrosamine] results in increased expression of DOCK3 mRNA (PMID 22129741)
- [the compound co-treated with Diethylnitrosamine co-treated with Acetylcysteine] results in decreased expression of DSG1B mRNA (PMID 22129741)
- [the compound co-treated with Diethylnitrosamine] results in increased expression of DSG1B mRNA (PMID 22129741)
- [the compound co-treated with Diethylnitrosamine] results in increased expression of DUSP13B mRNA (PMID 22129741)
- [the compound co-treated with Diethylnitrosamine] results in increased expression of EEIG2 mRNA (PMID 22129741)
- [the compound co-treated with Diethylnitrosamine co-treated with Acetylcysteine] results in decreased expression of EFCAB3 mRNA (PMID 22129741)
- [the compound co-treated with Diethylnitrosamine co-treated with Acetylcysteine] results in decreased expression of EFNA1 mRNA (PMID 22129741)
- [the compound co-treated with Diethylnitrosamine] results in increased expression of EGFLAM mRNA (PMID 22129741)
- the compound promotes the reaction [bisphenol A results in increased expression of ELOVL1 mRNA] (PMID 27178563)
- [the compound co-treated with Diethylnitrosamine co-treated with Acetylcysteine] results in decreased expression of EMILIN2 mRNA (PMID 22129741)

Compound: indole-3-carbinol (MeSH C016517)
